# nrm1 regulon

Organism: Schizosaccharomyces pombe
Source: Gene Ontology annotations (PomBase)

Repressed targets (13):
- cdc10 (SPBC336.12c), DNA-binding transcription factor, MBF transcription factor complex subunit Cdc10: target of transcription corepressor activity, experiment, during or as part of mitotic S phase, negative regulation of transcription by RNA polymerase II, PMID 16916637; target of transcription corepressor activity, experiment, during or as part of mitotic G2 phase, negative regulation of transcription by RNA polymerase II, PMID 16916637; target of transcription corepressor activity, experiment, during or as part of mitotic M phase, negative regulation of transcription by RNA polymerase II, PMID 16916637
- cdt2 (SPAC17H9.19c), WD repeat protein Cdt2: target of negative regulation of transcription by RNA polymerase II, mutant phenotype, PMID 25533348
- cdc22 (SPAC1F7.05), ribonucleoside reductase large subunit Cdc22: target of negative regulation of transcription by RNA polymerase II, mutant phenotype, PMID 25533348
- dut1 (SPAC644.05c), deoxyuridine 5'-triphosphate nucleotidohydrolase: target of negative regulation of transcription by RNA polymerase II, mutant phenotype, PMID 25533348
- rad51 (SPAC644.14c), RecA family recombinase RAD51: target of negative regulation of transcription by RNA polymerase II, mutant phenotype, PMID 25533348
- tos4 (SPAP14E8.02), transcription factor: target of negative regulation of transcription by RNA polymerase II, mutant phenotype, PMID 25533348
- cig2 (SPAPB2B4.03), G1/S-specific B-type cyclin Cig2: target of negative regulation of transcription by RNA polymerase II, mutant phenotype, PMID 25533348
- cdc18 (SPBC14C8.07c), MCM loader: target of negative regulation of transcription by RNA polymerase II, mutant phenotype, PMID 25533348
- cdt1 (SPBC428.18), DNA replication licensing factor Cdt1: target of negative regulation of transcription by RNA polymerase II, mutant phenotype, PMID 25533348
- mik1 (SPBC660.14), M phase inhibitor protein kinase Mik1: target of negative regulation of transcription by RNA polymerase II, mutant phenotype, PMID 25533348
- rad21 (SPCC338.17c), mitotic cohesin complex non-SMC subunit Rad21: target of negative regulation of transcription by RNA polymerase II, mutant phenotype, PMID 25533348
- kpa1 (SPCC553.07c), DinB-like DNA repair polymerase kappa: target of negative regulation of transcription by RNA polymerase II, mutant phenotype, PMID 25533348
- cnp1 (SPBC1105.17), centromere-specific histone H3 CENP-A: target of negative regulation of transcription by RNA polymerase II, experiment, during or as part of mitotic S phase, PMID 30635289; target of negative regulation of transcription by RNA polymerase II, experiment, during or as part of mitotic G2 phase, PMID 30635289; target of negative regulation of transcription by RNA polymerase II, experiment, during or as part of mitotic M phase, PMID 30635289

Regulator gene: SPBC16A3.07c, protein nrm1
